Sugar (sucrose, raffinose, and stachyose) biosynthetic pathway with the identified candidate genes in soybean
Quantitative Trait Loci and Candidate Genes That Control Seed Sugars Contents in the Soybean ‘Forrest’ by ‘Williams 82’ Recombinant Inbred Line Population. Dounya Knizia, et al. Plants (Basel). 2023 Oct;12(19). PMC10575016, F2

The sugar (sucrose, raffinose, and stachyose) biosynthetic pathway with the identified candidate genes in soybean. The genes are in Wm82.a2.v1 annotation.
